Ortholog: chromatin structure-remodeling complex protein HTL1
KEGG ortholog K11769
Symbol: HTL1

Functional classification:
* KEGG Orthology (KO) > Brite Hierarchies > Protein families: genetic information processing > Transcription machinery
* KEGG Orthology (KO) > Brite Hierarchies > Protein families: genetic information processing > Chromosome and associated proteins
* Transcription machinery > Eukaryotic type > RNA polymerase II system > Coactivators > RSC complex
* Chromosome and associated proteins > Eukaryotic type > Chromatin remodeling factors > RSC complex

Genes in model organisms:
* Saccharomyces cerevisiae (budding yeast): HTL1

References:
* Wilson B et al. The RSC chromatin remodeling complex bears an essential fungal-specific protein module with broad functional roles. Genetics 172:795-809 (2006) doi:10.1534/genetics.105.047589
